Organism: Homo sapiens
Source: HPA subcellular, location

Members (21):
- AMH, ARHGAP35, C19orf81, C1orf53, CBLC, CHCHD7, CLCA4, DVL2, EDEM1, ENTREP2, FGR, FNDC11, FNDC4, GPR180, HEY2, HYKK, IFTAP, IRS2, KLHL15, PRPF40B, STRADB

Category: Aggresome